APOA2, apolipoprotein A-II (Homo sapiens)

Lipid-related gene in the LIPID MAPS Proteome Database (LMP000398). Gene ID 336. UniProt P02652.

Synonyms: Apo-AII; ApoA-II; apoAII
Alternate names: apolipoprotein A-II; apolipoprotein A2
Map Location: 1q23.3
Summary: This gene encodes apolipoprotein (apo-) A-II, which is the second most abundant protein of the high density lipoprotein particles. The protein is found in plasma as a monomer, homodimer, or heterodimer with apolipoprotein D. Defects in this gene may result in apolipoprotein A-II deficiency or hypercholesterolemia. [provided by RefSeq, Jul 2008]
Function: May stabilize HDL (high density lipoprotein) structure by its association with lipids, and affect the HDL metabolism.
Ptm: Apolipoprotein A-II is O-glycosylated.
Ptm: Phosphorylation sites are present in the extracellular medium.
Similarity: Belongs to the apolipoprotein A2 family.
Subcellular Location: Secreted.
Subunit: Homodimer; disulfide-linked. Also forms a disulfide- linked heterodimer with APOD. Interacts with HCV core protein. Interacts with APOA1BP and NDRG1. {ECO
Tissue Specificity: Plasma; synthesized in the liver and intestine.
KEGG pathways: PPAR signaling pathway
Reactome pathways: PPARA activates gene expression
GO function: apolipoprotein receptor binding (IPI); cholesterol binding (IDA); cholesterol transporter activity (IEA); high-density lipoprotein particle binding (IEA); high-density lipoprotein particle receptor binding (IPI); lipase inhibitor activity (IDA); lipid binding (IDA); lipid transporter activity (IDA); phosphatidylcholine binding (IDA); phosphatidylcholine-sterol O-acyltransferase activator activity (IDA); phospholipid binding (IDA); protein heterodimerization activity (IPI); protein homodimerization activity (IDA)
GO process: acute inflammatory response (IEA); cellular lipid metabolic process (TAS); cholesterol efflux (IDA); cholesterol homeostasis (IDA); cholesterol metabolic process (IEA); diacylglycerol catabolic process (IDA); high-density lipoprotein particle assembly (IDA); high-density lipoprotein particle clearance (IDA); high-density lipoprotein particle remodeling (IDA); lipoprotein metabolic process (TAS); low-density lipoprotein particle remodeling (IDA); negative regulation of cholesterol import (IDA); negative regulation of cholesterol transport (IMP); negative regulation of cholesterol transporter activity (IDA); negative regulation of cytokine secretion involved in immune response (IDA); negative regulation of lipase activity (IDA); negative regulation of lipid catabolic process (IDA); negative regulation of very-low-density lipoprotein particle remodeling (IDA); organ regeneration (IEA); peptidyl-methionine modification (IDA); phosphatidylcholine biosynthetic process (IDA); phospholipid catabolic process (IDA); phospholipid efflux (IDA); phototransduction, visible light (TAS); positive regulation of catalytic activity (IDA); positive regulation of cholesterol esterification (IDA); positive regulation of interleukin-8 biosynthetic process (IDA); positive regulation of lipid catabolic process (IDA); protein folding (IDA); protein oxidation (IDA); regulation of intestinal cholesterol absorption (IEA); regulation of protein stability (IDA); response to drug (IEA); response to estrogen (IEA); response to glucocorticoid (IEA); response to glucose (IDA); retinoid metabolic process (TAS); reverse cholesterol transport (IDA); small molecule metabolic process (TAS); triglyceride metabolic process (TAS); triglyceride-rich lipoprotein particle remodeling (IDA); viral process (IEA)
GO component: blood microparticle (IDA); chylomicron (IDA); cytosol (TAS); early endosome (TAS); endoplasmic reticulum lumen (TAS); extracellular region (NAS); extracellular vesicular exosome (IDA); high-density lipoprotein particle (IDA); spherical high-density lipoprotein particle (IDA); very-low-density lipoprotein particle (IDA)
Domains: Apolipoprotein A-II (ApoA-II)